MNXR152147: Demand thmppp

Reaction: thiamine triphosphate [side 1] = thiamine triphosphate [side 2]
Mass and charge balanced. Transport between compartments.
Compounds:
- thiamine triphosphate (MNXM1341; chebi:58938), C12H16N4O10P3S, charge -3, SMILES CC1=NC(N)=C(C[N+]2=CSC(CCOP(=O)([O-])OP(=O)([O-])OP(=O)([O-])[O-])=C2C)C=N1

The same reaction in each source database:
- BiGG DM_thmtp_c (Demand thmppp): Thiamin triphosphate C12H16N4O10P3S [model boundary] = Thiamin triphosphate C12H16N4O10P3S [cytosol]
- BiGG EX_thmtp_e (Thiamin triphosphate exchange): Thiamin triphosphate C12H16N4O10P3S [model boundary] = Thiamin triphosphate C12H16N4O10P3S [extracellular]
- BiGG THMPPPt_h (THMPPP transport from the cytosol to the chloroplast): Thiamin triphosphate C12H16N4O10P3S [chloroplast] = Thiamin triphosphate C12H16N4O10P3S [cytosol]
- ModelSEED rxn33743 (TR_met558_c_g): Thiamin triphosphate [inside] = Thiamin triphosphate [outside]
- ModelSEED rxn33746 (TR_met558_c_m): Thiamin triphosphate [inside] = Thiamin triphosphate [outside]
